Ortholog: IMP and pyridine-specific 5'-nucleotidase
KEGG ortholog K18550
Symbol: ISN1
EC: 3.1.3.99, 3.1.3.-

Reactions catalysed:
- IMP + H2O <=> Inosine + Orthophosphate (R01126)
- Nicotinamide D-ribonucleotide + H2O <=> Nicotinamide-beta-riboside + Orthophosphate (R02323)
- Nicotinate D-ribonucleotide + H2O <=> Nicotinate D-ribonucleoside + Orthophosphate (R03346)

Pathways:
- Purine metabolism (map00230)
- Nicotinate and nicotinamide metabolism (map00760)
- Metabolic pathways (map01100)
- Nucleotide metabolism (map01232)

Modules:
- Adenine ribonucleotide degradation, AMP => Urate (M00958)

Functional classification:
- Enzymes > 3. Hydrolases > 3.1  Acting on ester bonds > 3.1.3  Phosphoric-monoester hydrolases > 3.1.3.99  IMP-specific 5'-nucleotidase

Genes in model organisms:
- Saccharomyces cerevisiae (budding yeast): ISN1
- Schizosaccharomyces pombe (fission yeast): isn1

Cross-references:
- GO: 0050483

References:
- Bogan KL et al. Identification of Isn1 and Sdt1 as glucose- and vitamin-regulated nicotinamide mononucleotide and nicotinic acid mononucleotide [corrected] 5'-nucleotidases responsible for production of nicotinamide riboside and nicotinic acid riboside. J Biol Chem 284:34861-9 (2009) doi:10.1074/jbc.M109.056689
